Pathway: thiamine diphosphate biosynthesis
Organism: Hyphomonas neptunium (strain ATCC 15444)

Class: Cofactor biosynthesis

Sub-pathway: thiamine phosphate from 4-amino-2-methyl-5-diphosphomethylpyrimidine and 4-methyl-5-(2-phosphoethyl)-thiazole
Step 1 of 1: Thiamine-phosphate synthase, gene thiE (HNE_3185), UniProt Q0BXD3, EC 2.5.1.3
  2-[(2R,5Z)-2-carboxy-4-methylthiazol-5(2H)-ylidene]ethyl phosphate + 4-amino-2-methyl-5-(diphosphooxymethyl)pyrimidine + 2 H(+) = thiamine phosphate + CO2 + diphosphate [RHEA:47844]
  2-(2-carboxy-4-methylthiazol-5-yl)ethyl phosphate + 4-amino-2-methyl-5-(diphosphooxymethyl)pyrimidine + 2 H(+) = thiamine phosphate + CO2 + diphosphate [RHEA:47848]
  4-methyl-5-(2-phosphooxyethyl)-thiazole + 4-amino-2-methyl-5-(diphosphooxymethyl)pyrimidine + H(+) = thiamine phosphate + diphosphate [RHEA:22328]
  Cofactors: Mg(2+)
  Evidence for the pathway: by sequence model
